T-cell surface glycoprotein CD1e, membrane-associated (gene CD1E, UniProt P15812, HMDBP02412, locus 1q22-q23); also called CD1e antigen, R2G1, T-cell surface glycoprotein CD1e, soluble, hCD1e, sCD1e

Organism: Homo sapiens
Type: enzyme
Location: T-cell surface glycoprotein CD1e; soluble:Lysosome lumen
General function: Involved in immune response
Specific function: T-cell surface glycoprotein CD1e, soluble is required for the presentation of glycolipid antigens on the cell surface. The membrane-associated form is not active
Domains: C1-set (PF07654)

Associated metabolites:
Cer(d18:1/12:0); Cer(d18:1/18:1(9Z)); Cer(d18:1/16:0); Cer(d18:1/18:0); Cer(d18:1/20:0); Cer(d18:1/22:0); Cer(d18:1/24:1(15Z)); Cer(d18:1/26:0); Cer(d18:1/24:0); Cer(d18:1/25:0); Cer(t18:0/16:0); Cer(d18:1/23:0); Cer(d18:0/12:0); Cer(d18:0/14:0); Cer(d18:0/16:0); Cer(d18:0/18:0); Cer(d18:0/18:1(11Z)); Cer(d18:0/18:1(9Z)); Cer(d18:0/20:0); Cer(d18:0/22:0); Cer(d18:0/22:1(13Z)); Cer(d18:0/23:0); Cer(d18:0/24:0); Cer(d18:0/24:1(15Z)); Cer(d18:0/25:0); Cer(d18:0/26:0); Cer(d18:0/26:1(17Z)); Cer(d18:1/14:0); Cer(d18:1/18:1(11Z)); Cer(d18:1/22:1(13Z)); Sphingosine; Sphingosine 1-phosphate; Glucosylsphingosine; Galactosylsphingosine; Phytosphingosine; Phytosphingosine-1-P; Sphinganine; Sphinganine 1-phosphate; 3-Dehydrosphinganine; 3-O-Sulfogalactosylceramide (d18:1/24:0); Galabiosylceramide (d18:1/9Z-18:1); Galabiosylceramide (d18:1/16:0); Galabiosylceramide (d18:1/18:0); Galabiosylceramide (d18:1/20:0); Galabiosylceramide (d18:1/22:0); Galabiosylceramide (d18:1/24:1(15Z)); Galabiosylceramide (d18:1/26:1(17Z)); Galabiosylceramide (d18:1/26:0); Galabiosylceramide (d18:1/24:0); Galabiosylceramide (d18:1/25:0); LacCer(d18:1/12:0); LacCer(d18:1/24:1(15Z)); LacCer(d18:1/26:1(17Z)); LacCer(d18:1/26:0); LacCer(d18:1/25:0); Trihexosylceramide (d18:1/12:0); Trihexosylceramide (d18:1/9Z-18:1); Trihexosylceramide (d18:1/16:0); Trihexosylceramide (d18:1/18:0); Trihexosylceramide (d18:1/20:0); Trihexosylceramide (d18:1/22:0); Trihexosylceramide (d18:1/24:1(15Z)); Trihexosylceramide (d18:1/26:1(17Z)); Trihexosylceramide (d18:1/24:0); Trihexosylceramide (d18:1/25:0); Tetrahexosylceramide (d18:1/12:0); Tetrahexosylceramide (d18:1/9Z-18:1); Tetrahexosylceramide (d18:1/16:0); Tetrahexosylceramide (d18:1/18:0); Tetrahexosylceramide (d18:1/20:0); Tetrahexosylceramide (d18:1/22:0); Tetrahexosylceramide (d18:1/24:1(15Z)); Tetrahexosylceramide (d18:1/26:1(17Z)); Tetrahexosylceramide (d18:1/26:0); Tetrahexosylceramide (d18:1/24:0); Tetrahexosylceramide (d18:1/25:0); GlcCer(d18:1/12:0); GlcCer(d18:1/9Z-18:1); GlcCer(d18:1/16:0); GlcCer(d18:1/18:0); GlcCer(d18:1/20:0); GlcCer(d18:1/22:0); GlcCer(d18:1/24:1(15Z)); GlcCer(d18:1/26:1(17Z)); GlcCer(d18:1/26:0); GlcCer(d18:1/24:0); GlcCer(d18:1/25:0); LacCer(d18:1/16:0); Dihydroceramide; Galactosylceramide (d18:1/16:0); Galactosylceramide (d18:1/18:0); Galactosylceramide (d18:1/20:0); Galactosylceramide (d18:1/22:0); Galactosylceramide (d18:1/24:1(15Z)); Galactosylceramide (d18:1/26:1(17Z)); Galactosylceramide (d18:1/18:1(9Z)); LacCer(d18:1/18:0); Lactosyceramide (d18:1/18:1(9Z)); LacCer(d18:1/22:0); LacCer(d18:1/24:0); Inositol-P-ceramide; Mannosyl-diinositol-phosphorylceramide; Mannosyl-inositol-phosphorylceramide; 3-O-Sulfogalactosylceramide (d18:1/12:0); 3-O-Sulfogalactosylceramide (d18:1/14:0); 3-O-Sulfogalactosylceramide (d18:1/16:0); 3-O-Sulfogalactosylceramide (d18:1/18:0); 3-O-Sulfogalactosylceramide (d18:1/20:0); 3-O-Sulfogalactosylceramide (d18:1/22:0); 3-O-Sulfogalactosylceramide (d18:1/18:1(9Z)); 3-O-Sulfogalactosylceramide (d18:1/24:1(15Z)); 3-O-Sulfogalactosylceramide (d18:1/26:1(17Z)); Galactosylceramide (d18:1/12:0); Galactosylceramide (d18:1/14:0); SM(d18:1/18:0); SM(d18:0/16:0); SM(d18:1/16:0); SM(d16:1/24:1(15Z)); SM(d17:1/24:0); SM(d17:1/24:1(15Z)); SM(d18:1/24:0); SM(d18:1/26:0); SM(d19:1/24:1(15Z)); SM(d18:0/12:0); SM(d18:0/14:0); SM(d18:0/18:0); SM(d18:0/18:1(11Z)); SM(d18:0/18:1(9Z)); SM(d18:0/20:0); SM(d18:0/22:0); SM(d18:0/22:1(13Z)); SM(d18:0/23:0); SM(d18:0/24:0); SM(d18:0/24:1(15Z)); SM(d18:1/12:0); SM(d18:1/14:0); SM(d18:1/18:1(11Z)); SM(d18:1/18:1(9Z)); SM(d18:1/20:0); SM(d18:1/22:0); SM(d18:1/22:1(13Z)); SM(d18:1/23:0); SM(d18:1/24:1(15Z)); N-Glycoloylganglioside GM2; N-Glycoloylganglioside GM1; Ganglioside GM3 (d18:1/12:0); Ganglioside GM3 (d18:1/9Z-18:1); Ganglioside GM3 (d18:1/16:0); Ganglioside GM3 (d18:1/18:0); Ganglioside GM3 (d18:1/20:0); Ganglioside GM3 (d18:1/22:0); Ganglioside GM3 (d18:1/24:1(15Z)); Ganglioside GM3 (d18:1/26:1(17Z))); Ganglioside GM3 (d18:1/26:0); Ganglioside GM3 (d18:1/24:0); Ganglioside GM3 (d18:1/25:0); Ganglioside GM1 (18:1/12:0); Ganglioside GM1 (18:1/9Z-18:1); Ganglioside GM1 (18:1/16:0); Ganglioside GM1 (18:1/18:0); Ganglioside GM1 (18:1/20:0); Ganglioside GM1 (18:1/22:0); Ganglioside GM1 (d18:1/24:1(15Z)); Ganglioside GM1 (d18:1/26:1(17Z))); Ganglioside GM1 (d18:1/26:0); Ganglioside GM1 (d18:1/24:0); Ganglioside GM1 (d18:1/25:0); Ganglioside GM2 (d18:1/12:0); Ganglioside GM2 (d18:1/9Z-18:1); Ganglioside GM2 (d18:1/16:0); Ganglioside GM2 (d18:1/18:0); Ganglioside GM2 (d18:1/20:0); Ganglioside GM2 (d18:1/22:0); Ganglioside GM2 (d18:1/24:1(15Z)); Ganglioside GM2 (d18:1/26:1(17Z)); Ganglioside GM2 (d18:1/26:0); Ganglioside GM2 (d18:1/24:0); Ganglioside GM2 (d18:1/25:0); Ganglioside GM1 (d18:0/12:0); Ganglioside GM1 (d18:0/14:0); Ganglioside GM1 (d18:0/16:0); Ganglioside GM1 (d18:0/18:0); Ganglioside GM1 (d18:0/18:1(11Z)); Ganglioside GM1 (d18:0/18:1(9Z)); Ganglioside GM1 (d18:0/20:0); Ganglioside GM1 (d18:0/22:0); Ganglioside GM1 (d18:0/22:1(13Z)); Ganglioside GM1 (d18:0/23:0); Ganglioside GM1 (d18:0/24:0); Ganglioside GM1 (d18:0/24:1(15Z)); Ganglioside GM1 (d18:0/25:0); Ganglioside GM1 (d18:0/26:0); Ganglioside GM1 (d18:0/26:1(17Z)); Ganglioside GM1 (d18:1/14:0); Ganglioside GM1 (d18:1/18:1(11Z)); Ganglioside GM1 (d18:1/22:1(13Z)); Ganglioside GM1 (d18:1/23:0); Ganglioside GM2 (d18:0/12:0); Ganglioside GM2 (d18:0/14:0); Ganglioside GM2 (d18:0/16:0); Ganglioside GM2 (d18:0/18:0); Ganglioside GM2 (d18:0/18:1(11Z)); Ganglioside GM2 (d18:0/18:1(9Z)); Ganglioside GM2 (d18:0/20:0); Ganglioside GM2 (d18:0/22:0); Ganglioside GM2 (d18:0/22:1(13Z)); Ganglioside GM2 (d18:0/23:0); Ganglioside GM2 (d18:0/24:0); Ganglioside GM2 (d18:0/24:1(15Z)); Ganglioside GM2 (d18:0/25:0); Ganglioside GM2 (d18:0/26:0); Ganglioside GM2 (d18:0/26:1(17Z)); Ganglioside GM2 (d18:1/14:0); Ganglioside GM2 (d18:1/18:1(11Z)); Ganglioside GM2 (d18:1/22:1(13Z)); Ganglioside GM2 (d18:1/23:0); Ganglioside GM3 (d18:0/12:0); Ganglioside GM3 (d18:0/14:0); Ganglioside GM3 (d18:0/16:0); Ganglioside GM3 (d18:0/18:0); Ganglioside GM3 (d18:0/18:1(11Z)); Ganglioside GM3 (d18:0/18:1(9Z)); Ganglioside GM3 (d18:0/20:0); Ganglioside GM3 (d18:0/22:0); Ganglioside GM3 (d18:0/22:1(13Z)); Ganglioside GM3 (d18:0/23:0); Ganglioside GM3 (d18:0/24:0); Ganglioside GM3 (d18:0/24:1(15Z)); Ganglioside GM3 (d18:0/25:0); Ganglioside GM3 (d18:0/26:0); Ganglioside GM3 (d18:0/26:1(17Z)); Ganglioside GM3 (d18:1/14:0); Ganglioside GM3 (d18:1/18:1(11Z)); Ganglioside GM3 (d18:1/22:1(13Z)); Ganglioside GM3 (d18:1/23:0); Ganglioside GT1b (d18:0/12:0); Ganglioside GT1b (d18:0/14:0); Ganglioside GT1b (d18:0/16:0); Ganglioside GT1b (d18:0/18:0); Ganglioside GT1b (d18:0/18:1(11Z)); Ganglioside GT1b (d18:0/18:1(9Z)); Ganglioside GT1b (d18:0/20:0); Ganglioside GT1b (d18:0/22:0); Ganglioside GT1b (d18:0/22:1(13Z)); Ganglioside GT1b (d18:0/23:0); Ganglioside GT1b (d18:0/24:0); Ganglioside GT1b (d18:0/24:1(15Z)); Ganglioside GT1b (d18:0/25:0); Ganglioside GT1b (d18:0/26:0); Ganglioside GT1b (d18:0/26:1(17Z)); Ganglioside GT1b (d18:1/12:0); Ganglioside GT1b (d18:1/14:0); Ganglioside GT1b (d18:1/16:0); Ganglioside GT1b (d18:1/18:0); Ganglioside GT1b (d18:1/18:1(11Z)); Ganglioside GT1b (d18:1/18:1(9Z)); Ganglioside GT1b (d18:1/20:0); Ganglioside GT1b (d18:1/22:0); Ganglioside GT1b (d18:1/22:1(13Z)); Ganglioside GT1b (d18:1/23:0); Ganglioside GT1b (d18:1/24:0); Ganglioside GT1b (d18:1/24:1(15Z)); Ganglioside GT1b (d18:1/25:0); Ganglioside GT1b (d18:1/26:0); Ganglioside GT1b (d18:1/26:1(17Z)); Ganglioside GT1c (d18:0/12:0); Ganglioside GT1c (d18:0/14:0); Ganglioside GT1c (d18:0/16:0); Ganglioside GT1c (d18:0/18:0); Ganglioside GT1c (d18:0/18:1(11Z)); Ganglioside GT1c (d18:0/18:1(9Z)); Ganglioside GT1c (d18:0/20:0); Ganglioside GT1c (d18:0/22:0); Ganglioside GT1c (d18:0/22:1(13Z)); Ganglioside GT1c (d18:0/23:0); Ganglioside GT1c (d18:0/24:0); Ganglioside GT1c (d18:0/24:1(15Z)); Ganglioside GT1c (d18:0/25:0); Ganglioside GT1c (d18:0/26:0); Ganglioside GT1c (d18:0/26:1(17Z)); Ganglioside GT1c (d18:1/12:0); Ganglioside GT1c (d18:1/14:0); Ganglioside GT1c (d18:1/16:0); Ganglioside GT1c (d18:1/18:0); Ganglioside GT1c (d18:1/18:1(11Z)); Ganglioside GT1c (d18:1/18:1(9Z)); Ganglioside GT1c (d18:1/20:0); Ganglioside GT1c (d18:1/22:0); Ganglioside GT1c (d18:1/22:1(13Z)); Ganglioside GT1c (d18:1/23:0); Ganglioside GT1c (d18:1/24:0); Ganglioside GT1c (d18:1/24:1(15Z)); Ganglioside GT1c (d18:1/25:0); Ganglioside GT1c (d18:1/26:0); Ganglioside GT1c (d18:1/26:1(17Z)); Ganglioside GT2 (d18:0/12:0); Ganglioside GT2 (d18:0/14:0); Ganglioside GT2 (d18:0/16:0); Ganglioside GT2 (d18:0/18:0); Ganglioside GT2 (d18:0/18:1(11Z)); Ganglioside GT2 (d18:0/18:1(9Z)); Ganglioside GT2 (d18:0/20:0); Ganglioside GT2 (d18:0/22:0); Ganglioside GT2 (d18:0/22:1(13Z)); Ganglioside GT2 (d18:0/23:0); Ganglioside GT2 (d18:0/24:0); Ganglioside GT2 (d18:0/24:1(15Z)); Ganglioside GT2 (d18:0/25:0); Ganglioside GT2 (d18:0/26:0); Ganglioside GT2 (d18:0/26:1(17Z)); Ganglioside GT2 (d18:1/12:0); Ganglioside GT2 (d18:1/14:0); Ganglioside GT2 (d18:1/16:0); Ganglioside GT2 (d18:1/18:0); Ganglioside GT2 (d18:1/18:1(11Z)); Ganglioside GT2 (d18:1/18:1(9Z)); Ganglioside GT2 (d18:1/20:0); Ganglioside GT2 (d18:1/22:0); Ganglioside GT2 (d18:1/22:1(13Z)); Ganglioside GT2 (d18:1/23:0); Ganglioside GT2 (d18:1/24:0); Ganglioside GT2 (d18:1/24:1(15Z)); Ganglioside GT2 (d18:1/25:0); Ganglioside GT2 (d18:1/26:0); Ganglioside GT2 (d18:1/26:1(17Z)); Ganglioside GT3 (d18:0/12:0); Ganglioside GT3 (d18:0/14:0); Ganglioside GT3 (d18:0/16:0); Ganglioside GT3 (d18:0/18:0); Ganglioside GT3 (d18:0/18:1(11Z)); Ganglioside GT3 (d18:0/18:1(9Z)); Ganglioside GT3 (d18:0/20:0); Ganglioside GT3 (d18:0/22:0); Ganglioside GT3 (d18:0/22:1(13Z)); Ganglioside GT3 (d18:0/23:0); Ganglioside GT3 (d18:0/24:0); Ganglioside GT3 (d18:0/24:1(15Z)); Ganglioside GT3 (d18:0/25:0); Ganglioside GT3 (d18:0/26:0); Ganglioside GT3 (d18:0/26:1(17Z)); Ganglioside GT3 (d18:1/12:0); Ganglioside GT3 (d18:1/14:0); Ganglioside GT3 (d18:1/16:0); Ganglioside GT3 (d18:1/18:0); Ganglioside GT3 (d18:1/18:1(11Z)); Ganglioside GT3 (d18:1/18:1(9Z)); Ganglioside GT3 (d18:1/20:0); Ganglioside GT3 (d18:1/22:0); Ganglioside GT3 (d18:1/22:1(13Z)); Ganglioside GT3 (d18:1/23:0); Ganglioside GT3 (d18:1/24:0); Ganglioside GT3 (d18:1/24:1(15Z)); Ganglioside GT3 (d18:1/25:0); Ganglioside GT3 (d18:1/26:0); Ganglioside GT3 (d18:1/26:1(17Z)); Ganglioside GD3 (d18:1/12:0); Ganglioside GD3 (d18:1/9Z-18:1); Ganglioside GD3 (d18:1/16:0); Ganglioside GD3 (d18:1/18:0); Ganglioside GD3 (d18:1/20:0); Ganglioside GD3 (d18:1/22:0); Ganglioside GD3 (d18:1/24:1(15Z)); Ganglioside GD3 (d18:1/26:1(17Z)); Ganglioside GD3 (d18:1/26:0); Ganglioside GD3 (d18:1/24:0); Ganglioside GD3 (d18:1/25:0); Ganglioside GD2 (d18:1/12:0); Ganglioside GD2 (d18:1/9Z-18:1); Ganglioside GD2 (d18:1/16:0); Ganglioside GD2 (d18:1/18:0); Ganglioside GD2 (d18:1/20:0); Ganglioside GD2 (d18:1/22:0); Ganglioside GD2 (d18:1/24:1(15Z)); Ganglioside GD2 (d18:1/26:1(15Z)); Ganglioside GD2 (d18:1/26:0); Ganglioside GD2 (d18:1/24:0); Ganglioside GD2 (d18:1/25:0); Ganglioside GD1a (d18:0/12:0); Ganglioside GD1a (d18:0/14:0); Ganglioside GD1a (d18:0/16:0); Ganglioside GD1a (d18:0/18:0); Ganglioside GD1a (d18:0/18:1(11Z)); Ganglioside GD1a (d18:0/18:1(9Z)); Ganglioside GD1a (d18:0/20:0); Ganglioside GD1a (d18:0/22:0); Ganglioside GD1a (d18:0/22:1(13Z)); Ganglioside GD1a (d18:0/23:0); Ganglioside GD1a (d18:0/24:0); Ganglioside GD1a (d18:0/24:1(15Z)); Ganglioside GD1a (d18:0/25:0); Ganglioside GD1a (d18:0/26:0); Ganglioside GD1a (d18:0/26:1(17Z)); Ganglioside GD1a (d18:1/12:0); Ganglioside GD1a (d18:1/14:0); Ganglioside GD1a (d18:1/16:0); Ganglioside GD1a (d18:1/18:0); Ganglioside GD1a (d18:1/18:1(11Z)); Ganglioside GD1a (d18:1/18:1(9Z)); Ganglioside GD1a (d18:1/20:0); Ganglioside GD1a (d18:1/22:0); Ganglioside GD1a (d18:1/22:1(13Z)); Ganglioside GD1a (d18:1/23:0); Ganglioside GD1a (d18:1/24:0); Ganglioside GD1a (d18:1/24:1(15Z)); Ganglioside GD1a (d18:1/25:0); Ganglioside GD1a (d18:1/26:0); Ganglioside GD1a (d18:1/26:1(17Z)); Ganglioside GD1b (d18:0/12:0); Ganglioside GD1b (d18:0/14:0); Ganglioside GD1b (d18:0/16:0); Ganglioside GD1b (d18:0/18:0); Ganglioside GD1b (d18:0/18:1(11Z)); Ganglioside GD1b (d18:0/18:1(9Z)); Ganglioside GD1b (d18:0/20:0); Ganglioside GD1b (d18:0/22:0); Ganglioside GD1b (d18:0/22:1(13Z)); Ganglioside GD1b (d18:0/23:0); Ganglioside GD1b (d18:0/24:0); Ganglioside GD1b (d18:0/24:1(15Z)); Ganglioside GD1b (d18:0/25:0); Ganglioside GD1b (d18:0/26:0); Ganglioside GD1b (d18:0/26:1(17Z)); Ganglioside GD1b (d18:1/12:0); Ganglioside GD1b (d18:1/14:0); Ganglioside GD1b (d18:1/16:0); Ganglioside GD1b (d18:1/18:0); Ganglioside GD1b (d18:1/18:1(11Z)); Ganglioside GD1b (d18:1/18:1(9Z)); Ganglioside GD1b (d18:1/20:0); Ganglioside GD1b (d18:1/22:0); Ganglioside GD1b (d18:1/22:1(13Z)); Ganglioside GD1b (d18:1/23:0); Ganglioside GD1b (d18:1/24:0); Ganglioside GD1b (d18:1/24:1(15Z)); Ganglioside GD1b (d18:1/25:0); Ganglioside GD1b (d18:1/26:0); Ganglioside GD1b (d18:1/26:1(17Z)); Ganglioside GD2 (d18:0/12:0); Ganglioside GD2 (d18:0/14:0); Ganglioside GD2 (d18:0/16:0); Ganglioside GD2 (d18:0/18:0); Ganglioside GD2 (d18:0/18:1(11Z)); Ganglioside GD2 (d18:0/18:1(9Z)); Ganglioside GD2 (d18:0/20:0); Ganglioside GD2 (d18:0/22:0); Ganglioside GD2 (d18:0/22:1(13Z)); Ganglioside GD2 (d18:0/23:0); Ganglioside GD2 (d18:0/24:0); Ganglioside GD2 (d18:0/24:1(15Z)); Ganglioside GD2 (d18:0/25:0); Ganglioside GD2 (d18:0/26:0); Ganglioside GD2 (d18:0/26:1(17Z)); Ganglioside GD2 (d18:1/14:0); Ganglioside GD2 (d18:1/18:1(11Z)); Ganglioside GD2 (d18:1/22:1(13Z)); Ganglioside GD2 (d18:1/23:0); Ganglioside GD3 (d18:0/12:0); Ganglioside GD3 (d18:0/14:0); Ganglioside GD3 (d18:0/16:0); Ganglioside GD3 (d18:0/18:0); Ganglioside GD3 (d18:0/18:1(11Z)); Ganglioside GD3 (d18:0/18:1(9Z)); Ganglioside GD3 (d18:0/20:0); Ganglioside GD3 (d18:0/22:0); Ganglioside GD3 (d18:0/22:1(13Z)); Ganglioside GD3 (d18:0/23:0); Ganglioside GD3 (d18:0/24:0); Ganglioside GD3 (d18:0/24:1(15Z)); Ganglioside GD3 (d18:0/25:0); Ganglioside GD3 (d18:0/26:0); Ganglioside GD3 (d18:0/26:1(17Z)); Ganglioside GD3 (d18:1/14:0); Ganglioside GD3 (d18:1/18:1(11Z)); Ganglioside GD3 (d18:1/22:1(13Z)); Ganglioside GD3 (d18:1/23:0); Ganglioside GQ1c (d18:0/12:0); Ganglioside GQ1c (d18:0/14:0); Ganglioside GQ1c (d18:0/16:0); Ganglioside GQ1c (d18:0/18:0); Ganglioside GQ1c (d18:0/18:1(11Z)); Ganglioside GQ1c (d18:0/18:1(9Z)); Ganglioside GQ1c (d18:0/20:0); Ganglioside GQ1c (d18:0/22:0); Ganglioside GQ1c (d18:0/22:1(13Z)); Ganglioside GQ1c (d18:0/23:0); Ganglioside GQ1c (d18:0/24:0); Ganglioside GQ1c (d18:0/24:1(15Z)); Ganglioside GQ1c (d18:0/25:0); Ganglioside GQ1c (d18:0/26:0); Ganglioside GQ1c (d18:0/26:1(17Z)); Ganglioside GQ1c (d18:1/12:0); Ganglioside GQ1c (d18:1/14:0); Ganglioside GQ1c (d18:1/16:0); Ganglioside GQ1c (d18:1/18:0); Ganglioside GQ1c (d18:1/18:1(11Z)); Ganglioside GQ1c (d18:1/18:1(9Z)); Ganglioside GQ1c (d18:1/20:0); Ganglioside GQ1c (d18:1/22:0); Ganglioside GQ1c (d18:1/22:1(13Z)); Ganglioside GQ1c (d18:1/23:0); Ganglioside GQ1c (d18:1/24:0); Ganglioside GQ1c (d18:1/24:1(15Z)); Ganglioside GQ1c (d18:1/25:0); Ganglioside GQ1c (d18:1/26:0); Ganglioside GQ1c (d18:1/26:1(17Z)); SM(d18:1/26:1(17Z)); SM(d18:0/14:1(9Z)(OH)); SM(d18:0/16:1(9Z)(OH)); SM(d18:0/16:1(9Z)); SM(d18:0/20:2(11Z,14Z)); SM(d18:0/22:1(13Z)(OH)); SM(d18:0/22:2(13Z,16Z)(OH)); SM(d18:0/22:3(10Z,13Z,16Z)); SM(d18:0/24:1(15Z)(OH))

Gene Ontology:
Component: cell part; membrane
Process: immune system process; immune response; antigen processing and presentation

References:
PMID 14702039, PMID 16710414, PMID 2467814, PMID 10948205, PMID 10488738, PMID 12144626, PMID 11019917, PMID 3097645, PMID 16311334, PMID 18208508, PMID 19196239, PMID 18325888